Organism: Homo sapiens
Specific function: Functions as a negative regulator of TGF-beta signaling and thereby probably plays a role in cell proliferation, differentiation, apoptosis, motility, extracellular matrix production and immunosuppression. In the canonical TGF-beta pathway, ZFYVE9/SARA recruits the intracellular signal transducer and transcriptional modulators SMAD2 and SMAD3 to the TGF-beta receptor. Phosphorylated by the receptor, SMAD2 and SMAD3 then form a heteromeric complex with SMAD4 that translocates to the nucleus to regulate transcription. Through interaction with SMAD2 and SMAD3, LDLRAD4 may compete with ZFYVE9 and SMAD4 and prevent propagation of the intracellular signal (PubMed:20129061, PubMed:24627487). Also involved in down-regulation of the androgen receptor (AR), enhancing ubiquitination and proteasome-mediated degradation of AR, probably by recruiting NEDD4 (PubMed:18703514).

Associated metabolites:
TGF-beta

Gene Ontology:
Biological process: negative regulation of transforming growth factor beta receptor signaling pathway; androgen receptor signaling pathway; negative regulation of SMAD protein complex assembly; negative regulation of pathway-restricted SMAD protein phosphorylation
Cellular component: integral to membrane; plasma membrane; Golgi membrane; intracellular membrane-bounded organelle; early endosome membrane; endosome membrane
Molecular function: WW domain binding; R-SMAD binding

References:
PMID 15489334, PMID 11780052, PMID 20129061, PMID 24627487, PMID 10873380, PMID 11568975, PMID 12670906, PMID 12907594

Protein: Protein TMEPAI (gene PMEPA1, UniProt Q969W9, HMDBP14553); also called Prostate transmembrane protein androgen induced 1, Solid tumor-associated 1 protein, Transmembrane prostate androgen-induced protein